# 11-hydroxysugiol 20-monooxygenase
KEGG ortholog K22637
Symbol: CYP76AK1
EC: 1.14.14.67

[Reactions catalysed]
  11-Hydroxysugiol + [Reduced NADPH---hemoprotein reductase] + Oxygen <=> 11,20-Dihydroxysugiol + [Oxidized NADPH---hemoprotein reductase] + H2O (R11979)
  11-Hydroxyferruginol + [Reduced NADPH---hemoprotein reductase] + Oxygen <=> 11,20-Dihydroxyferruginol + [Oxidized NADPH---hemoprotein reductase] + H2O (R11987)

[Pathways]
  Diterpenoid biosynthesis (map00904)
  Biosynthesis of secondary metabolites (map01110)

[Functional classification]
  KEGG Orthology (KO) > Brite Hierarchies > Protein families: metabolism > Cytochrome P450
  Enzymes > 1. Oxidoreductases > 1.14  Acting on paired donors, with incorporation or reduction of molecular oxygen > 1.14.14  With reduced flavin or flavoprotein as one donor, and incorporation of one atom of oxygen into the other donor > 1.14.14.67  11-hydroxysugiol 20-monooxygenase
  Cytochrome P450 > Cytochrome P450, plant type > CYP76 family

[References]
  Guo J et al. Cytochrome P450 promiscuity leads to a bifurcating biosynthetic pathway for tanshinones. New Phytol 210:525-34 (2016) doi:10.1111/nph.13790
